aurofusarin biosynthetic gene cluster (FunBGCs FBGC00333)

Organism: Fusarium graminearum PH-1
Core enzymes: NR-PKS

Genes, in cluster order
- aurR1 (FGRAMPH1_01T05585; CEF74597.1): transcription factor AurR1
- aurO (FGRAMPH1_01T05587; CEF74598.1): FAD-linked oxidoreductase AurO
- aurT (FGRAMPH1_01T05589; CEF74599.1): major facilitator superfamily transporter AurT
- aurR2 (FGRAMPH1_01T05591; CEF74600.1): transcription factor AurR2
- PKS12 (FGRAMPH1_01T05593; CEF74601.1): polyketide synthase PKS12
- aurZ (FGRAMPH1_01T05595; CEF74602.1): dehydratase AurZ
- aurJ (FGRAMPH1_01T05597; CEF74603.1): methyltransferase AurJ
- aurF (FGRAMPH1_01T05599; CEF74604.1): FAD-dependent monooxygenase AurF
- gip1 (FGRAMPH1_01T05601; CEF74605.1): laccase Gip1
- aurS (FGRAMPH1_01T05603; CEF74606.1): fasciclin-like protein AurS
- aurL2 (FGRAMPH1_01T05605; CEF74607.1): laccase AurL2

References: PMID 16879655, PMID 21296881, doi:10.1111/j.1365-2958.2006.05295.x